Tollip: innate immunity interactions
Curated in InnateDB. Organism: Mus musculus.

- Il1r1 physically interacts with Tollip (physical interaction). coimmunoprecipitation, T cell, T-cell lymphoma cell, PMID 10854325
- Il1rap physically interacts with Tollip (physical interaction). anti tag coimmunoprecipitation, kidney cell line, PMID 10854325
- Irak1 physically interacts with Tollip (physical interaction). coimmunoprecipitation, kidney cell line, PMID 10854325